methylglutaconyl-CoA hydratase
Rhea reaction RHEA:21536

Enzyme classification: EC 4.2.1.18, methylglutaconyl-CoA hydratase
Equation: (3S)-3-hydroxy-3-methylglutaryl-CoA = 3-methyl-(2E)-glutaconyl-CoA + H2O
Left side:
- (3S)-3-hydroxy-3-methylglutaryl-CoA [(3S)-3-hydroxy-3-methylglutaryl-CoA(5−)]: CHEBI:43074; formula C27H39N7O20P3S, charge -5; SMILES CC(C)(COP(=O)([O-])OP(=O)([O-])OC[C@H]1O[C@@H](n2cnc3c(N)ncnc32)[C@H](O)[C@@H]1OP(=O)([O-])[O-])[C@@H](O)C(=O)NCCC(=O)NCCSC(=O)C[C@@](C)(O)CC(=O)[O-]
Right side:
- 3-methyl-(2E)-glutaconyl-CoA [trans-3-methylglutaconyl-CoA(5−)]: CHEBI:57346; formula C27H37N7O19P3S, charge -5; SMILES C/C(=C\C(=O)SCCNC(=O)CCNC(=O)[C@H](O)C(C)(C)COP(=O)([O-])OP(=O)([O-])OC[C@H]1O[C@@H](n2cnc3c(N)ncnc32)[C@H](O)[C@@H]1OP(=O)([O-])[O-])CC(=O)[O-]
- H2O [water]: CHEBI:15377; formula H2O, charge 0; SMILES O
Reaction SMILES (left to right): CC(C)(COP(=O)([O-])OP(=O)([O-])OC[C@H]1O[C@@H](N2C=NC3=C2N=CN=C3N)[C@H](O)[C@@H]1OP(=O)([O-])[O-])[C@@H](O)C(=O)NCCC(=O)NCCSC(=O)C[C@@](C)(O)CC(=O)[O-]>>C/C(=C\C(=O)SCCNC(=O)CCNC(=O)[C@H](O)C(C)(C)COP(=O)([O-])OP(=O)([O-])OC[C@H]1O[C@@H](N2C=NC3=C2N=CN=C3N)[C@H](O)[C@@H]1OP(=O)([O-])[O-])CC(=O)[O-].[H]O[H]
Status: approved, chemically balanced.
Gene Ontology function: GO:0004490 methylglutaconyl-CoA hydratase activity
Cross-references: M-CSA M0343; Reactome R-HSA-70785.7; MetaCyc METHYLGLUTACONYL-COA-HYDRATASE-RXN; KEGG R02085

Enzymes curated in Swiss-Prot (5 proteins, 5 organisms):
- Homo sapiens (Human): AUH, Methylglutaconyl-CoA hydratase, mitochondrial (Q13825; physiological direction right-to-left; experimental; PMID:12434311, PMID:16640564)
- Dictyostelium discoideum (Social amoeba): auh, Methylglutaconyl-CoA hydratase, mitochondrial (Q54HG7)
- Mus musculus (Mouse): Auh, Methylglutaconyl-CoA hydratase, mitochondrial (Q9JLZ3; physiological direction right-to-left; by similarity)
- Pyricularia oryzae (strain 70-15 / ATCC MYA-4617 / FGSC 8958) (Rice blast fungus) (Magnaporthe oryzae): AUH1, Methylglutaconyl-CoA hydratase 1, mitochondrial (G4N954; curator inference; PMID:32431008)
- Rattus norvegicus (Rat): Auh, Methylglutaconyl-CoA hydratase, mitochondrial (F1LU71; physiological direction right-to-left; by similarity)

Literature: PMID:16640564, PMID:12467702
